Automatic matches of the figure's words to Homo sapiens gene names (unchecked): RDH10, DHRS3, ALDH1A1, ALDH1A2, ALDH1A3, CYP26A1, CYP26B1, CYP26C1

Caption: The metabolic pathway of retinoic acid. A: Gene ontology analysis of RNA-seq data from SC and VS adipose tissue identified retinol metabolism as the second most significant biological pathway that is differentially expressed between these two depots; this is defined by P value <0.05 after Bonferroni correction. ECM, extracellular matrix. B: Vitamin A/retinol is metabolized to atRA via two sequential enzymatic reactions. i: In the first reaction, RDH10 and DHRS3, two retinol dehydrogenases/reductases, reversibly oxidize retinol to retinal and vice versa. CRBP1 is a cellular retinol-binding protein that controls the availability of cellular retinol. ii: In the second reaction, ALDH1A1, ALDH1A2, and ALDH1A3 (retinaldehyde dehydrogenases) irreversibly oxidize retinal to atRA. iii: RA enters the nucleus and specifically binds the retinoic acid receptor family: RARs α, β, and γ or RXRs α, β, and γ. iv: atRA is metabolized to 4-hydroxy-retinoic acid by cytochrome P450 proteins (CYP26A1, CYP26B1, and CYP26C1). v: RARs are ligand-dependent transcription factors and, when bound to atRA, regulate the expression of many RA target genes through binding to the RARE. Proteins whose gene expression is upregulated in VS ASCs are highlighted in red, and those that are downregulated in VS-ASCs are blue.
Paper: Retinoic Acid Mediates Visceral-Specific Adipogenic Defects of Human Adipose-Derived Stem Cells. Kosuke Takeda, et al. Diabetes. 2016 May;65(5):1164-1178. PMC5384626, Figure 1
Pathway figure: Metabolic pathway of retinoic acid
